Automatic matches of the figure's words to Homo sapiens gene names (unchecked): MTOR, NDEL1, DISC1, GNAI1, GNAI2, INSC, KIF15, EGFR, CENPE, GNAI3, XRCC3, MAPK1, MAP1B, NBR1, DAPK1, ATG3, ATG4B, WDFY3, TP53, PTEN, RGS19, ATG7, ATG5, ATG10, PARP1, PI3, BCL2, TSC2, BAX, BAK1, UVRAG

Caption: Proposed working model and protein–protein interaction map. (A) Working model. In the absence of growth factors (top left), Gαi3 preferentially interacts with AGS3, its GDI, which maintains it inactive (Gαi3–GDP). The Gαi3–AGS3 complex localizes to LC3-positive structures via a direct interaction between AGS3 and LC3, thereby promoting autophagy (i.e., maturation of preautophagosomal structures into mature LC3-positive structures; green panel, bottom). In the presence of growth factors (top panel, right), Gαi3 is activated (Gαi3–GTP) by GIV, its GEF, which 1) enhances the anti-autophagic class I PI3K-Akt-mTOR signaling pathway at the PM and 2) releases active Gαi3 from Gαi3–AGS3–LC3 complexes assembled on membranes, thereby directly inhibiting autophagosome formation and maturation. It is possible that signaling programs modulated by GIV’s GEF function at the PM also influence the equilibrium between Gαi3–AGS3 and Gαi3–GIV as a regulatory feedback loop (interrupted arrow). Further studies will be required to pinpoint the specific LC3-positive compartment where Gαi3 localizes and the precise role of this G protein in regulating autophagosome maturation. (B) Proposed protein–protein interaction map for Gαi3, GIV, and AGS3 showing the shortest functional links that integrate pro- or anti-autophagic signaling by growth factors and G protein pathways in balancing the process (initiation and reversal) of autophagy. Functional interactions between Gαi3 and its modulators analyzed in this (GIV and AGS3) and other studies (RGS19/GAIP; Ogier-Denis et al., ) in the context of autophagy are shown. These are based on interactions listed in the I2D (Brown and Jurisica, ; Brown et al., ), STRING (http://string-db.org/), and MitoCheck (www.mitocheck.org) databases and validated in the literature. For simplicity, this interaction map includes only the experimentally validated functional interactions that are relevant to G protein and growth factor signaling during autophagy. The proteins of the autophagic pathway (green) are linked to Gαi3 by a direct interaction (identified in this work and highlighted with a bold red line) between the GDI AGS3 (GPSM1) and LC3 (ATG8). The proteins of the anti-autophagic growth factor/nutrients (growth factor receptors, G protein–coupled receptors) and mTOR signaling pathways (red) are linked to G protein signaling via GIV (Girdin), the GEF that directly interacts with and activates Gαi3 (resulting in Gαi3–GTP). The protein network also reveals that processes such as apoptosis (blue) and asymmetric cell division (yellow) are likely to be influenced by modulation of G protein activity by either this or other such pairs of GDI(s) and GEF(s).
Paper: A GDI (AGS3) and a GEF (GIV) regulate autophagy by balancing G protein activity and growth factor signals. Mikel Garcia-Marcos, et al. Mol Biol Cell. 2011 Mar 1;22(5):673-686. PMC3046063, F7
Pathway figure: Proposed working model and protein–protein interaction map
